Reaction: 2'-Deoxyguanosine 3',5'-bisphosphate + H2O = dGMP + phosphate
Not balanced or not checked.

The same reaction in each source database:
- SABIO-RK: H2O + 2'-Deoxyguanosine 3',5'-bisphosphate = Phosphate + dGMP

Names: 3',5'-nucleoside bisphosphate phosphatase
EC numbers: 3.1.3.97 (3',5'-nucleoside bisphosphate phosphatase)
Source identifiers: SABIO-RK 14296
MetaNetX MNXR172185
